ADM2
Organism: Homo sapiens
Identifier: Q7Z4H4
Protein name: Protein ADM2

Regulation collected from pathway and interaction resources:
HIF1A (Hypoxia-inducible factor 1-alpha) induces transcription of ADM2 [ExTRI, GEREDB, NTNU.Curated; PMID 19684198]

Intercellular roles and location: ecm, extracellular, ligand, secreted